MNXR185120: reaction in the MetaNetX namespace

Reaction: D-galactose + D-mannose + alpha-L-fucose + aldehydo-D-glucuronate + L-arabinofuranose = Plant-Arabinogalactans-II
Not balanced or not checked.
Compounds:
- D-galactose (MNXM1108176; chebi:4139), C6H12O6, charge 0, SMILES OC[C@H]1OC(O)[C@H](O)[C@@H](O)[C@H]1O
- D-mannose (MNXM1364107; chebi:4208), C6H12O6, charge 0, SMILES OC[C@H]1OC(O)[C@@H](O)[C@@H](O)[C@@H]1O
- alpha-L-fucose (MNXM1364298; chebi:42548), C6H12O5, charge 0, SMILES C[C@@H]1O[C@@H](O)[C@@H](O)[C@H](O)[C@@H]1O
- aldehydo-D-glucuronate (MNXM147428; chebi:142686), C6H9O7, charge -1, SMILES O=C[C@H](O)[C@@H](O)[C@H](O)[C@H](O)C(=O)[O-]
- L-arabinofuranose (MNXM730692; chebi:6178), C5H10O5, charge 0, SMILES OC[C@@H]1OC(O)[C@H](O)[C@H]1O
- Plant-Arabinogalactans-II (MNXM744184; seedM:cpd36198), C49H80O41*2, charge 0, SMILES [*]O[C@@H]1O[C@H](CO)[C@H](O)[C@H](O[C@@H]2O[C@H](CO[C@@H]3O[C@@H](CO)[C@H](O)[C@H]3O)[C@H](O)[C@H](O[C@@H]3O[C@H](CO)[C@H](O)[C@H](O[C@@H]4O[C@H](CO[C@@H]5O[C@@H](CO[C@@H]6O[C@@H](CO[C@@H]7O[C@@H](CO[C@@H]8O[C@@H](CO)[C@H](O)[C@H]8O)[C@H](O)[C@H]7O)[C@H](O)[C@H]6O)[C@H](O)[C@H]5O)[C@H](O)[C@H](O[*])[C@H]4O)[C@H]3O)[C@H]2O)[C@H]1O

The same reaction in each source database:
- ModelSEED rxn43385: Plant-Arabinogalactans-II = Galactose + D-Mannose + L-Fucose + L-Arabinofuranose + GLUCURONATE
